Fatty acid beta-oxidation 1
Organism: Caenorhabditis elegans. WikiPathways WP126.
Classified as: classic metabolic pathway; fatty acid beta degradation pathway

Molecular mechanisms regulating lipid storage and metabolism.

Updated from Charles Redfern and Nathan Salomonis, original by Magali Jaillard, Marijke Vermeer, Michiel Adrieans, Ron Schormans and Chris Evelo

Interactions (the order is not curated; it follows the arrows of the diagram):
1. Triacylglycerol -> Fatty Acid (catalysed by LPL)
2. Triacylglycerol -> Glycerol (catalysed by (lipase (lipl-1), C05D11.7 (atgl-1), LIPC, C46C11.1 (hosl-1)))
3. Fatty Acid -> Acyl-CoA (catalysed by (acs-17, F37C12.7 (acs-4), Y65B4BL.5 (acs-13), ACSL6, ACSL5, C36A4.9 (acs-19)))
4. Acyl-CoA -> Palmitoyl-CoA (catalysed by (dif-1, cpt-2, cka-1, cpt-1, CPT1B, B0395.3))
5. Palmitoyl-CoA -> Trans-Hexadecanoyl-CoA (catalysed by E04F6.5 (acdh-12))
6. Trans-Hexadecanoyl-CoA -> (S)-3-Hydroxyhexadecanoyl-CoA (catalysed by (T08B2.7 (ech-1.2), B0303.3 (hadb-1)))
7. (S)-3-Hydroxyhexadecanoyl-CoA -> 3-Oxopalmitoyl-CoA (catalysed by (B0303.3 (hadb-1), T08B2.7 (ech-1.2)))
8. 3-Oxopalmitoyl-CoA -> Acetyl-CoA (catalysed by (B0303.3 (hadb-1), T08B2.7 (ech-1.2)))
9. 3-Oxopalmitoyl-CoA -> Myristoyl-CoA
10. Acetyl-CoA -> [See TCA Cycle MAPP] (dashed line)
11. Myristoyl-CoA -> Trans-Tetradex-2-enoyl-CoA (catalysed by ACADL)
12. Trans-Tetradex-2-enoyl-CoA -> (S)-3-Hydroxytetradecanoyl-CoA (catalysed by (T08B2.7 (ech-1.2), B0303.3 (hadb-1)))
13. (S)-3-Hydroxytetradecanoyl-CoA -> Dxotetradecanoyl-CoA (catalysed by (B0303.3 (hadb-1), T08B2.7 (ech-1.2)))
14. Dxotetradecanoyl-CoA -> Acetyl-CoA (catalysed by (B0303.3 (hadb-1), T08B2.7 (ech-1.2)))
15. Dxotetradecanoyl-CoA -> Lauroyl-CoA
16. Acetyl-CoA -> [See TCA Cycle] (dashed line)
17. Lauroyl-CoA -> 2-trans-dodecenoyl-CoA (catalysed by ACADL)
18. 2-trans-dodecenoyl-CoA -> (S)-3-Hydroxydodexanonyl-CoA (catalysed by ech-6)
19. (S)-3-Hydroxydodexanonyl-CoA -> 3-Oxododexanoyl-CoA (catalysed by F54C8.1)
20. 3-Oxododexanoyl-CoA -> Decanoyl-CoA
21. 3-Oxododexanoyl-CoA -> Acetyl-CoA (catalysed by (B0303.3 (hadb-1), T08B2.7 (ech-1.2)))
22. Decanoyl-CoA -> [See Beta Oxidation 2] (dashed line)
23. Glycerol -> L-Glycerol-3-Phosphate (catalysed by (R11F4.1, GK2))
24. L-Glycerol-3-Phosphate -> Dihydroxyacetone Phosphate (catalysed by T25G3.4 (gpdh-3))
25. Dihydroxyacetone Phosphate -> Glyceraldehyde-3-Phosphate (catalysed by tpi-1)
26. Glyceraldehyde-3-Phosphate -> [Glycolysis MAPP] (dashed line)

Genes and proteins (20): acs-17, ech-1.2, gpdh-3, F54C8.1, acs-4, tpi-1, dif-1, lipl-1, acs-13, hadb-1, ech-6, acdh-12, R11F4.1, atgl-1, hosl-1, cpt-2, acs-19, cka-1, cpt-1, B0395.3

Metabolites: (S)-3-Hydroxytetradecanoyl-CoA, Dxotetradecanoyl-CoA, Acetyl-CoA, 3-Oxopalmitoyl-CoA, Lauroyl-CoA, Palmitoyl-CoA, Acyl-CoA, Glyceraldehyde-3-Phosphate, Trans-Hexadecanoyl-CoA, Dihydroxyacetone Phosphate, 3-Oxododexanoyl-CoA, L-Glycerol-3-Phosphate, Decanoyl-CoA, Triacylglycerol, Fatty Acid, Trans-Tetradex-2-enoyl-CoA, 2-trans-dodecenoyl-CoA, (S)-3-Hydroxyhexadecanoyl-CoA, Myristoyl-CoA, (S)-3-Hydroxydodexanonyl-CoA, Glycerol

Linked pathways: See TCA Cycle; Glycolysis MAPP; See Beta Oxidation 2; See TCA Cycle MAPP
Diagram labels: Lipases
References:
- Elle IC et al. (2012) A method for measuring fatty acid oxidation in C. elegans. Worm. PMID 24058820